Reaction: Neryl diphosphate + Isopentenyl diphosphate <=> Diphosphate + 2-cis,6-cis-Farnesyl diphosphate
KEGG reaction R12638

Equation:
Neryl diphosphate + Isopentenyl diphosphate <=> Diphosphate + 2-cis,6-cis-Farnesyl diphosphate

Compounds:
  Diphosphate (C00013, H4P2O7)
  Isopentenyl diphosphate (C00129, C5H12O7P2)
  Neryl diphosphate (C02569, C10H20O7P2)
  2-cis,6-cis-Farnesyl diphosphate (C19760, C15H28O7P2)

Substrate-product pairs:
  Isopentenyl diphosphate / 2-cis,6-cis-Farnesyl diphosphate (RC00279)

Enzymes:
  nerylneryl diphosphate synthase (EC 2.5.1.142)
  (2Z,6Z)-farnesyl diphosphate synthase (EC 2.5.1.92)

Comment:
  the second step of two-step reaction (see R09633, R01659+R12638)
  the second step of three-step reaction (see R11940, R01659+R12638+R12639)
